DDX17: pathway-derived functional interactions
Reactome functional interaction network. Organism: Homo sapiens.

- DDX17 is acted on by [catalysis, shared input] SUMO1, UBE2I.
- DDX17 is acted on by [expression control] BATF, BCL11A, EBF1, EGR1, MEF2A, NFKB1, PAX5, POU2F2, RAD21, SP1, SPI1, TFAP2A, TFAP2C, YY1.
- DDX17 is functionally linked, without direction, to [same complex, shared input] ESR1, NCOA2, SRA1.